Biosynthesis of 12-, 14- and 16-membered macrolides (SABIO-RK pathway)

1. O2 + Erythromycin <-> H2O + Erythromycin E
2. S-Adenosyl-L-homocysteine + Erythromycin <-> S-Adenosyl-L-methionine + Erythromycin C
3. Erythromycin <-> Erythromycin B
4. dTDP-L-mycarose + Demethyllactenocin <-> dTDP + Demethylmacrocin
5. dTDP-D-desosamine + 10-Deoxymethynolide <-> dTDP + YC-17
6. dTDP-D-desosamine + L-Oleandrosyl-oleandolide <-> dTDP + Oleandomycin
7. dTDP-D-desosamine + Narbonolide <-> dTDP + Narbomycin
8. dTDP-L-oleandrose + Avermectin B2a monosaccharide <-> dTDP + Avermectin B2a
9. dTDP-L-oleandrose + Avermectin A2a monosaccharide <-> dTDP + Avermectin A2a
10. dTDP-L-oleandrose + Avermectin B1a aglycone <-> dTDP + Avermectin B1a monosaccharide
11. dTDP-L-oleandrose + Avermectin B2b monosaccharide <-> dTDP + Avermectin B2b
12. dTDP-L-oleandrose + Avermectin A2b aglycone <-> dTDP + Avermectin A2b monosaccharide
13. dTDP-L-oleandrose + Avermectin B1b aglycone <-> dTDP + Avermectin B1b monosaccharide
14. dTDP-L-oleandrose + Avermectin A1b monosaccharide <-> dTDP + Avermectin A1b
15. dTDP-L-oleandrose + Avermectin B2a aglycone <-> dTDP + Avermectin B2a monosaccharide
16. dTDP-L-oleandrose + Avermectin A2a aglycone <-> dTDP + Avermectin A2a monosaccharide
17. dTDP-L-oleandrose + Avermectin B1a monosaccharide <-> dTDP + Avermectin B1a
18. dTDP-L-oleandrose + Avermectin A1a aglycone <-> dTDP + Avermectin A1a monosaccharide
19. dTDP-L-oleandrose + Avermectin A1a monosaccharide <-> dTDP + Avermectin A1a
20. dTDP-L-oleandrose + Avermectin B2b aglycone <-> dTDP + Avermectin B2b monosaccharide
21. dTDP-L-oleandrose + Avermectin A2b monosaccharide <-> dTDP + Avermectin A2b
22. dTDP-L-oleandrose + Avermectin B1b monosaccharide <-> dTDP + Avermectin B1b
23. dTDP-L-oleandrose + Avermectin A1b aglycone <-> dTDP + Avermectin A1b monosaccharide
24. Erythromycin C + dTDP-L-megosamine <-> dTDP + Megalomicin A
25. Propanoyl-CoA + 6 2-Methylmalonyl-CoA <-> 7 Coenzyme A + 6 CO2 + 6-Deoxyerythronolide B
26. 2 Malonyl-CoA + Propanoyl-CoA + 5 2-Methylmalonyl-CoA <-> 8 Coenzyme A + 7 CO2 + Tylactone
27. Acetyl-CoA + 6 2-Methylmalonyl-CoA <-> 7 Coenzyme A + 6 CO2 + 8,8a-Deoxyoleandolide
28. Malonyl-CoA + Propanoyl-CoA + 2-Methylmalonyl-CoA <-> Coenzyme A + CO2 + 10-Deoxymethynolide
29. Malonyl-CoA + Propanoyl-CoA + 2-Methylmalonyl-CoA <-> Coenzyme A + CO2 + Narbonolide
30. 7 Malonyl-CoA + 2-Methylbutanoyl-CoA + 5 2-Methylmalonyl-CoA <-> 13 Coenzyme A + 12 CO2 + 6,8a-Seco-6,8a-deoxy-5-oxoavermectin ''2a'' aglycone
31. 7 Malonyl-CoA + 2-Methylbutanoyl-CoA + 5 2-Methylmalonyl-CoA <-> 13 Coenzyme A + 12 CO2 + 6,8a-Seco-6,8a-deoxy-5-oxoavermectin ''1a'' aglycone
32. 7 Malonyl-CoA + 2-Methylpropanoyl-CoA + 5 2-Methylmalonyl-CoA <-> 13 Coenzyme A + 12 CO2 + 6,8a-Seco-6,8a-deoxy-5-oxoavermectin ''2b'' aglycone
33. 7 Malonyl-CoA + 2-Methylpropanoyl-CoA + 5 2-Methylmalonyl-CoA <-> 13 Coenzyme A + 12 CO2 + 6,8a-Seco-6,8a-deoxy-5-oxoavermectin ''1b'' aglycone
34. dTDP-4-dehydro-6-deoxy-D-glucose <-> dTDP-3-oxo-6-deoxy-D-glucose
35. dTDP-4-dehydro-6-deoxy-D-glucose <-> dTDP-3,4-dioxo-2,6-dideoxy-D-glucose
36. dTDP + 3-O-Mycarosylerythronolide B <-> dTDP-beta-L-mycarose + Erythronolide B
37. dTDP-3-dimethylamino-3,4,6-trideoxy-D-glucose + 3-O-Mycarosylerythronolide B <-> dTDP + Erythromycin D
38. dTDP-D-mycaminose + Tylactone <-> dTDP + 5-O-beta-D-Mycaminosyltylactone
39. dTDP-6-deoxy-D-allose + 5-O-beta-D-Mycaminosyltylonolide <-> dTDP + Demethyllactenocin
40. dTDP-L-olivose + Oleandolide <-> dTDP + L-Olivosyl-oleandolide
41. 2 S-Adenosyl-L-methionine + dTDP-3-amino-3,4,6-trideoxy-alpha-D-glucose <-> 2 S-Adenosyl-L-homocysteine + dTDP-3-dimethylamino-3,4,6-trideoxy-D-glucose
42. S-Adenosyl-L-methionine + Avermectin B1a aglycone <-> S-Adenosyl-L-homocysteine + Avermectin A1a aglycone
43. S-Adenosyl-L-methionine + Avermectin B1b aglycone <-> S-Adenosyl-L-homocysteine + Avermectin A1b aglycone
44. S-Adenosyl-L-methionine + Macrocin <-> S-Adenosyl-L-homocysteine + Tylosin
45. S-Adenosyl-L-methionine + Demethylmacrocin <-> S-Adenosyl-L-homocysteine + Macrocin
46. S-Adenosyl-L-methionine + dTDP-4-oxo-2,6-dideoxy-L-glucose <-> S-Adenosyl-L-homocysteine + dTDP-4-oxo-3-methyl-2,6-dideoxy-L-glucose
47. S-Adenosyl-L-methionine + L-Olivosyl-oleandolide <-> S-Adenosyl-L-homocysteine + L-Oleandrosyl-oleandolide
48. S-Adenosyl-L-methionine + Avermectin B2a aglycone <-> S-Adenosyl-L-homocysteine + Avermectin A2a aglycone
49. S-Adenosyl-L-methionine + Avermectin B2b aglycone <-> S-Adenosyl-L-homocysteine + Avermectin A2b aglycone
50. Erythromycin C <-> Erythromycin D
51. S-Adenosyl-L-homocysteine + Erythromycin B <-> S-Adenosyl-L-methionine + Erythromycin D
52. H+ + NADPH + O2 + YC-17 <-> H2O + NADP+ + Neomethymycin
53. H+ + NADPH + O2 + YC-17 <-> H2O + NADP+ + Methymycin
54. H+ + NADPH + O2 + Narbomycin <-> H2O + NADP+ + Pikromycin
55. Megalomicin A <-> Megalomicin B
56. Megalomicin A <-> Megalomicin C1
57. Megalomicin A <-> Megalomicin C2
58. O2 + 6-Deoxyerythronolide B <-> Erythronolide B
59. H+ + NADPH + O2 + 8,8a-Deoxyoleandolide <-> H2O + NADP+ + Oleandolide
60. H+ + NADPH + O2 + 6,8a-Seco-6,8a-deoxy-5-oxoavermectin ''2a'' aglycone <-> H2O + NADP+ + 5-Oxoavermectin ''2a'' aglycone
61. H+ + NADPH + O2 + 6,8a-Seco-6,8a-deoxy-5-oxoavermectin ''1a'' aglycone <-> H2O + NADP+ + 5-Oxoavermectin ''1a'' aglycone
62. H+ + NADPH + O2 + 6,8a-Seco-6,8a-deoxy-5-oxoavermectin ''2b'' aglycone <-> H2O + NADP+ + 5-Oxoavermectin ''2b'' aglycone
63. H+ + NADPH + O2 + 6,8a-Seco-6,8a-deoxy-5-oxoavermectin ''1b'' aglycone <-> H2O + NADP+ + 5-Oxoavermectin ''1b'' aglycone
64. dTDP-3-oxo-6-deoxy-D-glucose <-> dTDP-3-oxo-4,6-dideoxy-alpha-D-glucose
65. dTDP-3,4-dioxo-2,6-dideoxy-D-glucose <-> dTDP-4-oxo-2,6-dideoxy-alpha-D-glucose
66. H+ + NADPH + O2 + 5-O-beta-D-Mycaminosyltylactone <-> H2O + NADP+ + 5-O-beta-D-Mycaminosyltylonolide
67. dTDP-4-oxo-3-methyl-2,6-dideoxy-L-glucose <-> dTDP-beta-L-mycarose
68. H+ + NADPH + 5-Oxoavermectin ''2a'' aglycone <-> NADP+ + Avermectin B2a aglycone
69. H+ + NADPH + 5-Oxoavermectin ''1a'' aglycone <-> NADP+ + Avermectin B1a aglycone
70. H+ + NADPH + 5-Oxoavermectin ''2b'' aglycone <-> NADP+ + Avermectin B2b aglycone
71. H+ + NADPH + 5-Oxoavermectin ''1b'' aglycone <-> NADP+ + Avermectin B1b aglycone
72. dTDP-3-oxo-4,6-dideoxy-alpha-D-glucose <-> dTDP-3-amino-3,4,6-trideoxy-alpha-D-glucose
73. dTDP-4-oxo-2,6-dideoxy-alpha-D-glucose <-> dTDP-4-oxo-2,6-dideoxy-L-glucose